Candidate Homo sapiens genes, from OCR of the figure and alias matching: CLEC4C, MSR1, CLEC12A, VCP, RAB27A, MYD88, TLR4, TICAM1, SNAP23, CD74, IFNG, COPD, IMPACT, POMC, CFTR, RAB11A, RAB3A

Caption: MetaCore pathway enrichment analysis of ORMDL2 co-expression signature in GBM. (A) The top 25 enriched pathways generated by MetaCore enrichment analysis using ORMDL2 co-expressed genes (Spearman r ≥ 0.6). Pathways are ranked by -log(p) values, with the most significant pathways involving antigen presentation via MHC class I cross-presentation, mitochondrial apoptosis, TREM1/TLR signaling, and the PI3K/IL-5/NF-κB axis, all of which play key roles in tumor immunity and immune evasion. (B) MetaCore process network map highlighting the MHC class I antigen presentation pathway. Key ORMDL2-associated genes are mapped to compartments including endosomes, transport vesicles, and cytosolic antigen-processing machinery, indicating ORMDL2's potential indirect role in modulating immune recognition of GBM cells. Specific involvement is noted in vesicle recruitment (Rab27a), proteasome processing (PSMB family), and ER-Golgi transport. These findings support the hypothesis that ORMDL2 regulates macromolecular immune networks in GBM, possibly influencing antigen processing and immune evasion
Paper: Targeting ORMDL2 in glioblastoma through integrated landscape of high-throughput sequencing and pharmacogenomic analysis. Fitria Sari Wulandari, et al. Int J Med Sci. 2025;22(15). PMC12492375, F6
Pathway figure: MetaCore pathway enrichment analysis of ORMDL2 co-expression signature in GBM
